Possible Homo sapiens genes, matched automatically to the figure's text: BRCA1, BRCA2, ATR, ATM, ESR1, ESR2, PCNA, XPC, MSH2, RAD50, FANCD2, RAD51

Caption: GTF3C1 differentially expressed genes pathway developed by MetaCore. Experimental data from TCGA were linked to and visualized on pathway maps as thermometer-like figures. To study the gene networks and signaling pathways that could be affected by the chosen genes, we exported genes expressed with GTF3C2 and then uploaded them to the MetaCore platform for a path analysis. The MetaCore pathway analysis indicated that the “DNA damage_Role of Brca1 and Brca2 in DNA repair”-related pathway was correlated with colorectal cancer development.
Paper: Comprehensive Analysis of Prognostic and Genetic Signatures for General Transcription Factor III (GTF3) in Clinical Colorectal Cancer Patients Using Bioinformatics Approaches. Gangga Anuraga, et al. Curr Issues Mol Biol. 2021 Jun;43(1):2-20. PMC8935981, F10
Pathway figure: Comprehensive Analysis of Prognostic and Genetic Signatures for General Transcription Factor III (GTF3) in Clinical Colorectal Cancer Patients Using Bioinformatics Approaches
